One subsystem of Scott2024 - Genome-scale metabolic model of Clostridium luticellarii (BioModels MODEL2411260001), a genome-scale metabolic model of Clostridium luticellarii: 3 reactions and 1 gene.
The model assigns no subsystems; reactions are grouped by the KEGG pathway of their KEGG reaction, so a group may be only a fragment of its pathway.

1. Acetyl-CoA C-acetyltransferase, EC 2.3.1.9
   2 Acetyl-CoA ⇌ Acetoacetyl-CoA + CoA  (cytosol)
   Rhea 21038, 21037; KEGG R00238; MetaNetX MNXR95194

2. 3-hydroxyacyl-CoA dehydratase (3-hydroxybutanoyl-CoA), EC 4.2.1.150, 4.2.1.17, 4.2.1.55
   (S)-3-Hydroxybutanoyl-CoA ⇌ Crotonoyl-CoA + H2O  (cytosol)
   Rhea 26559, 26558; KEGG R03026; MetaNetX MNXR97883

3. Acetaldehyde dehydrogenase (acetylating), EC 1.2.1.10
   Acetyl-CoA + H+ + NADH → Acetaldehyde + CoA + NAD+  (cytosol)
   Genes: PRR85740.1
   Rhea 23290, 23291; KEGG R00228; MetaNetX MNXR95210

Subsystem: Benzoate degradation